Organism: Homo sapiens

Causal relations, from stimulus to outcome:
1. NRP1 (Neuropilin-1) [extracellular] is a component of CoV2 spike protein-NRP1 (complex) [receptor].
  Evidence (other; Homo sapiens, HEK-293 cell; https://doi.org/10.1101/2020.06.07.137802): Neuropilin-1 facilitates SARS-CoV-2 cell entry and provides a possible pathway into the central nervous system To determine whether SARS-CoV-2 uses NRP1 for virus entry, we generated replication deficient lentiviruses pseudotyped with SARS-CoV-2 spike protein (S) that drive expression of green fluorescent protein (GFP) upon infection. When expressed alone, ACE2 rendered cells susceptible to infection (Fig. 1a). NRP1 alone allowed lower, yet detectable levels of infection, both in HEK-293T and in Caco2 cells (Fig. 1a,b), while cells transfected with plasmids encoding only TMPRSS2 were not infected (Fig. 1a). The co-expression of TMPRSS2 with either ACE2 or NRP1 potentiated the infection, with ACE2 together with TMPRSS2 being twice as efficient as NRP1 with TMPRSS2 (Fig. 1c)
2. S (Spike glycoprotein, Severe acute respiratory syndrome coronavirus 2) [extracellular] is a component of CoV2 spike protein-NRP1 (complex) [receptor].
  Evidence (other; Homo sapiens, HEK-293 cell; https://doi.org/10.1101/2020.06.07.137802): Neuropilin-1 facilitates SARS-CoV-2 cell entry and provides a possible pathway into the central nervous system To determine whether SARS-CoV-2 uses NRP1 for virus entry, we generated replication deficient lentiviruses pseudotyped with SARS-CoV-2 spike protein (S) that drive expression of green fluorescent protein (GFP) upon infection. When expressed alone, ACE2 rendered cells susceptible to infection (Fig. 1a). NRP1 alone allowed lower, yet detectable levels of infection, both in HEK-293T and in Caco2 cells (Fig. 1a,b), while cells transfected with plasmids encoding only TMPRSS2 were not infected (Fig. 1a). The co-expression of TMPRSS2 with either ACE2 or NRP1 potentiated the infection, with ACE2 together with TMPRSS2 being twice as efficient as NRP1 with TMPRSS2 (Fig. 1c)
3. S (Spike glycoprotein, Severe acute respiratory syndrome coronavirus 2) [extracellular] is a component of CoV2 Spike protein-ACE2 (complex) [receptor].
  Evidence (PMID 32155444; Chlorocebus aethiops, Vero cell): We report here that ACE2 could mediate SARS-CoV-2 S-mediated entry into cells, establishing it as a functional receptor for this newly emerged coronavirus. The SARS-CoV-2 SB engages human ACE2 (hACE2) with comparable affinity to SARS-CoV SB from viral isolates associated with the 2002–2003 epidemic (i.e., binding with high affinity to hACE2). Tight binding to hACE2 could partially explain the efficient transmission of SARS-CoV-2 in humans, as was the case for SARS-CoV.
4. S (Spike glycoprotein, Severe acute respiratory syndrome-related coronavirus) [extracellular] is a component of Spike protein-ACE2 (complex) [receptor].
  Evidence (PMID 18554741; Chlorocebus aethiops, Vero cell): Cell entry of severe acute respiratory syndrome coronavirus (SARS-CoV) is mediated by the viral spike (S) protein. Amino acids 319-510 on the S protein have been mapped as the receptor-binding domain (RBD), which mediates binding to the SARS-CoV receptor angiotensin converting enzyme 2 (ACE2) on SARS-CoV susceptible cells. Here, we demonstrate that the RBD spike protein alone can be internalized together with ACE2. We propose that after binding to ACE2, the RBD spike protein activates the ACE2 mediated cellular endocytosis signal pathway, by which SARS-CoV enters the susceptible cells.
5. ACE2 (Angiotensin-converting enzyme 2) [receptor] is a component of Spike protein-ACE2 (complex) [receptor].
  Evidence (PMID 18554741; Chlorocebus aethiops, Vero cell): Cell entry of severe acute respiratory syndrome coronavirus (SARS-CoV) is mediated by the viral spike (S) protein. Amino acids 319-510 on the S protein have been mapped as the receptor-binding domain (RBD), which mediates binding to the SARS-CoV receptor angiotensin converting enzyme 2 (ACE2) on SARS-CoV susceptible cells. Here, we demonstrate that the RBD spike protein alone can be internalized together with ACE2. We propose that after binding to ACE2, the RBD spike protein activates the ACE2 mediated cellular endocytosis signal pathway, by which SARS-CoV enters the susceptible cells.
6. ACE2 [receptor] is a component of CoV2 Spike protein-ACE2 (complex) [receptor].
  Evidence (PMID 32155444; Chlorocebus aethiops, Vero cell): We report here that ACE2 could mediate SARS-CoV-2 S-mediated entry into cells, establishing it as a functional receptor for this newly emerged coronavirus. The SARS-CoV-2 SB engages human ACE2 (hACE2) with comparable affinity to SARS-CoV SB from viral isolates associated with the 2002–2003 epidemic (i.e., binding with high affinity to hACE2). Tight binding to hACE2 could partially explain the efficient transmission of SARS-CoV-2 in humans, as was the case for SARS-CoV.
7. aloxistatin (chemical) [extracellular] down-regulates the activity of CTSB by chemical inhibition.
  Evidence (PMID 32142651; Homo sapiens, HEK-293 cell): Full inhibition was attained when camostat mesylate and E-64d, an inhibitor of CatB/L, were added (Figure 4A; Figure S3B), indicating that SARS-2-S can use both CatB/L as well as TMPRSS2 for priming in these cell lines.
8. aloxistatin (chemical) [extracellular] down-regulates the activity of CTSL by chemical inhibition.
  Evidence (PMID 32142651; Homo sapiens, HEK-293 cell): Full inhibition was attained when camostat mesylate and E-64d, an inhibitor of CatB/L, were added (Figure 4A; Figure S3B), indicating that SARS-2-S can use both CatB/L as well as TMPRSS2 for priming in these cell lines.
9. chloroquine (chemical) [extracellular] down-regulates the activity of ACE2 [receptor] by chemical inhibition.
  Evidence (PMID 32020029; Chlorocebus aethiops): Chloroquine is known to block virus infection by increasing endosomal pH required for virus/cell fusion, as well as interfering with the glycosylation of cellular receptors of SARS-CoV. Our time-of-addition assay demonstrated that chloroquine functioned at both entry, and at post-entry stages of the 2019-nCoV infection in Vero E6 cells
10. Camostat (chemical) [extracellular] down-regulates the activity of TMPRSS2 [receptor] by chemical inhibition.
  Evidence (PMID 32142651; Homo sapiens, CACO-2 cell): Indeed, the clinically proven serine protease inhibitor camostat mesylate, which is active against TMPRSS2 (Kawase et al., 2012), partially blocked SARS-2-S-driven entry into Caco-2 (Figure S3 B) and Vero-TMPRSS2 cells (Figure 4 A). Full inhibition was attained when camostat mesylate and E-64d, an inhibitor of CatB/L, were added (Figure 4A; Figure S3B), indicating that SARS-2-S can use both CatB/L as well as TMPRSS2 for priming in these cell lines.
11. Angiotensin 1-7 (Angiotensinogen) [extracellular] up-regulates the activity of MAS1 [receptor] by binding.
  Evidence (PMID 23488800; Homo sapiens): Recent advances have improved our understanding of the renin-angiotensin system (RAS). These have included the recognition that angiotensin (Ang)-(1-7) is a biologically active product of the RAS cascade. The identification of the ACE homologue ACE2, which forms Ang-(1-7) from Ang II, and the GPCR Mas as an Ang-(1-7) receptor have provided the necessary biochemical and molecular background and tools to study the biological significance of Ang-(1-7).
12. S (Spike glycoprotein, Severe acute respiratory syndrome coronavirus 2) [extracellular] down-regulates the activity of ACE2 [receptor] by binding.
  Evidence (PMID 32125455; Homo sapiens): SARS-CoV and likely SARS-CoV-2 lead to downregulation of the ACE2 receptor, but not ACE, through binding of the spike protein with ACE2. This leads to viral entry and replication, as well as severe lung injury.
13. S (Spike glycoprotein, Severe acute respiratory syndrome-related coronavirus) [extracellular] down-regulates the activity of ACE2 [receptor] by binding.
  Evidence (PMID 16988814; Homo sapiens): In acute lung injury, such as acid aspiration, pneumonia, or sepsis, the generation of ANG II from ANG I is enhanced by ACE, and ANG II induces acute lung failure through stimulation of the AT1 receptor, while ACE2 and ANG II type 2 receptor negatively regulate this pathway and protect from acute lung failure. On the other hand, SARS-CoV infection is mediated through binding of the SARS-Spike protein to ACE2 or L-SIGN and down-regulates the protective molecule ACE2, and thus leads to severe lung injury and acute lung failure
  Evidence (PMID 14670965; Homo sapiens): The coronavirus spike (S) protein mediates infection of receptor-expressing host cells and is a critical target for antiviral neutralizing antibodies. Angiotensin-converting enzyme 2 (ACE2) is a functional receptor for the coronavirus (severe acute respiratory syndrome (SARS)-CoV) that causes SARS. Here we demonstrate that a 193-amino acid fragment of the S protein (residues 318-510) bound ACE2 more efficiently than did the full S1 domain (residues 12-672). Smaller S protein fragments, expressing residues 327-510 or 318-490, did not detectably bind ACE2.
  Evidence (PMID 18554741; Chlorocebus aethiops): Cell entry of severe acute respiratory syndrome coronavirus (SARS-CoV) is mediated by the viral spike (S) protein. Amino acids 319-510 on the S protein have been mapped as the receptor-binding domain (RBD), which mediates binding to the SARS-CoV receptor angiotensin converting enzyme 2 (ACE2) on SARS-CoV susceptible cells. Here, we demonstrate that the RBD spike protein alone can be internalized together with ACE2. We propose that after binding to ACE2, the RBD spike protein activates the ACE2 mediated cellular endocytosis signal pathway, by which SARS-CoV enters the susceptible cells.
14. Interferon-type-I (protein family: IFNA1, IFNA2, IFNA10, IFNA7, IFNA21, IFNA5, IFNA14, IFNA17, IFNB1, IFNW1, IFNA6, IFNA4, IFNA16, IFNA8, IFNK) [extracellular] increases the expression of IFITMs (protein family) [receptor] by transcriptional regulation (indirect).
  Evidence (PMID 25599080; Homo sapiens): The IFITM (interferon-induced transmembrane) proteins comprise a family of interferon-induced antiviral cell-intrinsic restriction factors with high constitutive expression in many cells, including barrier epithelial cells. As their names imply, the expression of human IFITM1, IFITM2, and IFITM3 is also strongly upregulated by both type I and type II interferons
15. FURIN (Furin) [receptor] up-regulates the activity of S (Spike glycoprotein, Severe acute respiratory syndrome coronavirus 2) [extracellular] by cleavage.
  Evidence (PMID 32362314; Homo sapiens, Calu-3 cell): Here, we report that the cellular protease furin cleaves the spike protein at the S1/S2 site and that cleavage is essential for S-protein-mediated cell-cell fusion and entry into human lung cells.
16. TMPRSS4 (Transmembrane protease serine 4) [receptor] up-regulates the activity of S (Spike glycoprotein, Severe acute respiratory syndrome coronavirus 2) [extracellular] by cleavage.
  Evidence (PMID 32404436; Homo sapiens): TMPRSS2 and TMPRSS4 serine proteases mediate this process by inducing cleavage of the S protein and enhancing membrane fusion.
17. Host translation inhibitor nsp1 (Replicase polyprotein 1ab, Severe acute respiratory syndrome-related coronavirus) down-regulates the activity of IRF3 [nuclear factor] (indirect).
  Evidence (PMID 17715225; Homo sapiens): SARS-CoV nsp1 inhibits virus-dependent activation of IRF3 and IRF7.
18. Papain-like proteinase (Replicase polyprotein 1ab, Severe acute respiratory syndrome-related coronavirus) down-regulates the activity of IRF3 [nuclear factor] by deubiquitination.
  Evidence (PMID 25481026; Homo sapiens): Here we show that PLpro also inhibits IRF3 activation at a step after phosphorylation and that this inhibition is dependent on the de-ubiquitination (DUB) activity of PLpro. We found that PLpro is able to block the type I IFN induction of a constitutively active IRF3, but does not inhibit IRF3 dimerization, nuclear localization or DNA binding. However, inhibition of PLpro's DUB activity by mutagenesis blocked the IRF3 inhibition activity of PLpro, suggesting a role for IRF3 ubiquitination in induction of a type I IFN innate immune response.
19. PRKACA (cAMP-dependent protein kinase catalytic subunit alpha) up-regulates FLNA by phosphorylation at Ser2152 (TRRRRAPsVANVGSH).
  Evidence (PMID 15228085; Homo sapiens): Site-directed mutagenesis analysis indicated that serine 2152 is the unique substrate in the c-terminal region of abp for endogenously activated pka.
20. N (Nucleoprotein, Severe acute respiratory syndrome-related coronavirus) down-regulates the activity of IRF3 [nuclear factor] (indirect).
  Evidence (PMID 17108024; Homo sapiens): The data presented here indicate that N protein inhibits interferon production, while ORF 3b and ORF 6 proteins are able to inhibit both interferon production and interferon signaling. IRF-3 activation is inhibited in cells that express ORF 3b, ORF 6, or N protein, and NF-κB is inhibited in cells expressing N protein.ORF 3b, ORF 6, and N proteins all effectively inhibit phosphorylation of IRF-3.SARS-CoV ORF 3b, ORF 6, and N proteins all inhibit activation of IRF-3 by phosphorylation and binding of IRF-3 to a promoter with IRF-3 binding sites.
21. 3b (ORF3b protein, Severe acute respiratory syndrome-related coronavirus) down-regulates the activity of IRF3 [nuclear factor] (indirect).
  Evidence (PMID 17108024; Homo sapiens): The data presented here indicate that N protein inhibits interferon production, while ORF 3b and ORF 6 proteins are able to inhibit both interferon production and interferon signaling. IRF-3 activation is inhibited in cells that express ORF 3b, ORF 6, or N protein, and NF-κB is inhibited in cells expressing N protein.ORF 3b, ORF 6, and N proteins all effectively inhibit phosphorylation of IRF-3.SARS-CoV ORF 3b, ORF 6, and N proteins all inhibit activation of IRF-3 by phosphorylation and binding of IRF-3 to a promoter with IRF-3 binding sites.
22. 6 (ORF6 protein, Severe acute respiratory syndrome-related coronavirus) down-regulates the activity of IRF3 [nuclear factor] (indirect).
  Evidence (PMID 17108024; Homo sapiens): The data presented here indicate that N protein inhibits interferon production, while ORF 3b and ORF 6 proteins are able to inhibit both interferon production and interferon signaling. IRF-3 activation is inhibited in cells that express ORF 3b, ORF 6, or N protein, and NF-κB is inhibited in cells expressing N protein.ORF 3b, ORF 6, and N proteins all effectively inhibit phosphorylation of IRF-3.SARS-CoV ORF 3b, ORF 6, and N proteins all inhibit activation of IRF-3 by phosphorylation and binding of IRF-3 to a promoter with IRF-3 binding sites.
23. 8a (ORF8a protein, Severe acute respiratory syndrome-related coronavirus) down-regulates the activity of IRF3 [nuclear factor] by binding.
  Evidence (PMID 29294448; Homo sapiens): Accessory proteins 8b and 8ab of severe acute respiratory syndrome coronavirus suppress the interferon signaling pathway by mediating ubiquitin-dependent rapid degradation of interferon regulatory factor 3.We also found that proteins 8b and 8ab could physically interact with IRF3. Overexpression of 8b and 8ab resulted in the reduction of poly (I:C)-induced IRF3 dimerization and inhibition of the IFN-β signaling pathway.
24. 8b (ORF8b protein, Severe acute respiratory syndrome-related coronavirus) down-regulates the activity of IRF3 [nuclear factor] by binding.
  Evidence (PMID 29294448; Homo sapiens): Accessory proteins 8b and 8ab of severe acute respiratory syndrome coronavirus suppress the interferon signaling pathway by mediating ubiquitin-dependent rapid degradation of interferon regulatory factor 3.We also found that proteins 8b and 8ab could physically interact with IRF3. This counteracting effect was partially mediated by protein 8b/8ab-induced degradation of IRF3 in a ubiquitin-proteasome-dependent manner. Taken together, we propose that SARS-CoV may exploit the unique functions of proteins 8b and 8ab as novel mechanisms to overcome the effect of IFN response during virus infection..
25. SACM1L (Phosphatidylinositol-3-phosphatase SAC1) down-regulates the quantity of phosphatidylinositol 4-phosphate (small molecule) [receptor] by chemical modification.
  Evidence (PMID 22253445; Chlorocebus aethiops): To investigate whether kinase activity could account for the different effects of the PI kinases on SARS-CoV S-mediated entry and to test whether PI4P lipids directly regulate viral entry independent of PI4KB, VeroE6 cells were transiently transfected with the SAC1 gene, a PI phosphatase that specifically converts PI4P lipids back to PI (27). These results indicate that PI4P is indispensable for SARS-CoV S-mediated entry and suggest that PI4KB mediates SARS-CoV S entry by regulating the level of cellular PI4P.
26. PI4KB (Phosphatidylinositol 4-kinase beta) up-regulates the quantity of phosphatidylinositol 4-phosphate (small molecule) [receptor] by chemical modification.
  Evidence (PMID 22253445; Chlorocebus aethiops): Interestingly, we found that PI4P, the product of PI4KB catalysis, creates a lipid microenvironment that is required for SARS-CoV S-mediated entry.
27. phosphatidylinositol 4-phosphate (small molecule) [receptor] up-regulates Receptor_mediated_ endocytosis (phenotype) (indirect).
  Evidence (PMID 22253445; Chlorocebus aethiops): Further research suggested that PI4P plays an essential role in SARS-CoV spike-mediated entry, which is regulated by the PI4P lipid microenvironment.
28. TMPRSS2 (Transmembrane protease serine 2) [receptor] up-regulates the activity of S (Spike glycoprotein, Severe acute respiratory syndrome coronavirus 2) [extracellular] by cleavage.
  Evidence (PMID 32142651; Homo sapiens): Here, we demonstrate that SARS-CoV-2 uses the SARS-CoV receptor ACE2 for entry and the serine protease TMPRSS2 for S protein priming. The Cellular Serine Protease TMPRSS2 Primes SARS-2- S for Entry, and a Serine Protease Inhibitor Blocks SARS-CoV-2 Infection of Lung Cells
29. TMPRSS2 [receptor] up-regulates the activity of S (Spike glycoprotein, Severe acute respiratory syndrome-related coronavirus) [extracellular] by cleavage.
  Evidence (PMID 32142651; Homo sapiens): Here, we demonstrate that SARS-CoV-2 uses the SARS-CoV receptor ACE2 for entry and the serine protease TMPRSS2 for S protein priming.
30. MAS1 (Proto-oncogene Mas) [receptor] up-regulates the activity of FLNA by binding.
  Evidence (PMID 26460884; Homo sapiens): We further determined that GPCRs, AT1R, and MAS directly recruited FLNa and promoted its phosphorylation by cellular S/T kinases in an agonist-dependent manner. Our studies thus provide a structural framework for filamin in GPCR signaling, potentially regulating a variety of cellular responses. MAS likely binds filamin constitutively and hence leads to constitutive filamin phosphorylation. These results emphasize that it is the active receptor that mediates filamin phosphorylation by PKA or other cellular S/T kinases
31. MAS1 [receptor] down-regulates Inflammation (phenotype) (indirect).
  Evidence (PMID 23488800; Homo sapiens): The discovery that Ang-(1-7) offsets the major biological effects of Ang II has contributed to the realization that the RAS is composed of two opposing axes. The first axis is constituted by the enzyme ACE, with Ang II as the end product, and the AT1 receptor as the main effector mediating the biological actions of Ang II. The second axis results from ACE2-mediated hydrolysis of Ang II, leading to production of Ang-(1-7), with Mas receptor as the main effector conveying the vasodilator, antiproliferative, anti-inflammatory and anti-fibrotic effects of Ang-(1-7). Activation of the ACE2/Ang-(1-7)/Mas axis decreases inflammatory cell function and fibrogenesis in diverse models of human diseases.
32. MAS1 [receptor] down-regulates the activity of AGTR1 [receptor] by binding.
  Evidence (PMID 15809376; Homo sapiens, HEK-293 cell): our findings demonstrate that the protein encoded by the Mas proto-oncogene exhibits direct antagonistic properties on the AT1 receptor in vitro and that this oligomeric interaction may represent a natural state for these receptors in vivo in some tissues. the present findings in native tissues suggest that the Mas receptor can act as an in vivo functional antagonist of the AT1 receptor owing to formation of a hetero-oligomeric complex
33. ACE2 [receptor] up-regulates the quantity of Angiotensin 1-7 [extracellular] by cleavage.
  Evidence (PMID 32201502; Homo sapiens): At first, ACE2 has been demonstrated to induce conversion of Ang I into Ang (1–7) by means of intermediate production of Ang (1–9), a fragment with unknown function.
34. Spike protein-ACE2 (complex: S, ACE2) [receptor] up-regulates AP-2/clathrin vescicle (complex) [receptor] (indirect).
  Evidence (PMID 17522231): These results suggest that when SARS-CoV binds ACE2 it is internalized and penetrates early endosomes in a clathrin-dependent manner  The clathrin-dependent endocytosis is initiated by the binding of adaptor protein 2 (AP2) complexes to the cytoplasmic tail of the cell-surface receptors, which recruits clathrins
35. Spike protein-ACE2 (complex) [receptor] up-regulates Receptor_mediated_ endocytosis (phenotype) (indirect).
  Evidence (PMID 18554741; Homo sapiens): Endocytosis of the Receptor-Binding Domain of SARS-CoV Spike Protein Together With Virus Receptor ACE2. Here, we demonstrate that the RBD spike protein alone can be internalized together with ACE2. We propose that after binding to ACE2, the RBD spike protein activates the ACE2 mediated cellular endocytosis signal pathway, by which SARS-CoV enters the susceptible cells.
36. CoV2 Spike protein-ACE2 (complex: S, ACE2) [receptor] up-regulates Membrane_fusion (phenotype) (indirect).
  Evidence (PMID 32231345; Homo sapiens; doi.org/10.1101/2020.03.09.983247): Unlike SARS-CoV, live SARS-CoV-2-infected cells were found to form typical syncytium, suggesting that SARS-CoV-2 may mainly utilize the plasma membrane fusion pathway to enter and replicate inside host cells. Consistently, in the cell-cell fusion system, SARS-CoV-2 S protein could effectively mediate the formation of syncytium between the effector cell and the target cell in the absence of an exogenous proteolytic enzyme, e.g., trypsin, while SARS-CoV S protein could not. Actually, the plasma membrane fusion pathway is more efficient than the endosomal membrane fusion pathway for most viruses because the latter is more prone to activating the host cell antiviral immunity.
  Evidence (PMID 32221306; Homo sapiens): We demonstrated that SARS-CoV-2 S protein entry on 293/hACE2 cells is mainly mediated through endocytosis, and that PIKfyve, TPC2, and cathepsin L are critical for virus entry. We further found that SARS-CoV-2 S protein could trigger syncytia in 293/hACE2 cells independent of exogenous protease.
37. CoV2 Spike protein-ACE2 (complex) [receptor] up-regulates AP-2/clathrin vescicle (complex) [receptor] (indirect).
  Evidence (PMID 17522231): These results suggest that when SARS-CoV binds ACE2 it is internalized and penetrates early endosomes in a clathrin-dependent manner  The clathrin-dependent endocytosis is initiated by the binding of adaptor protein 2 (AP2) complexes to the cytoplasmic tail of the cell-surface receptors, which recruits clathrins
38. CoV2 Spike protein-ACE2 (complex) [receptor] up-regulates Receptor_mediated_ endocytosis (phenotype) (indirect).
  Evidence (PMID 32221306; Homo sapiens): We demonstrated that SARS-CoV-2 S protein entry on 293/hACE2 cells is mainly mediated through endocytosis, and that PIKfyve, TPC2, and cathepsin L are critical for virus entry. We further found that SARS-CoV-2 S protein could trigger syncytia in 293/hACE2 cells independent of exogenous protease.
39. CoV2 spike protein-NRP1 (complex: NRP1, S) [receptor] up-regulates Receptor_mediated_ endocytosis (phenotype).
  Evidence (PMID 33082293; Mus musculus, olfactory epithelium): NRP mediates entry of nanoparticles coated with SARS-CoV-2 (SARS-2) S–derived CendR peptides into cultured cells, olfactory epithelium, and the central nervous system of mice.
40. IFITMs (protein family: IFITM5, IFITM1, IFITM3, IFITM2) [receptor] down-regulates the activity of S (Spike glycoprotein, Severe acute respiratory syndrome-related coronavirus) [extracellular] (indirect).
  Evidence (PMID 29263263; Homo sapiens, HEK-293 cell, Huh-7.5 cell): All three IFITMs significantly inhibited the infection by lentiviral particles pseudotyped with IAV hemagglutinin 1 (H1) and neuraminidase 1 (N1) (IAVpp), Spike protein (S) of HCoV-229E (229Epp), HCoV-NL63 (NL63pp), SARS-CoV (SARSpp), and MERS-CoV (MERSpp) in both HEK293 (Fig. 1B) and Huh7.5 (Fig. 1C) cells.
41. CTSL (Procathepsin L) up-regulates the activity of S (Spike glycoprotein, Severe acute respiratory syndrome-related coronavirus) [extracellular] by cleavage.
  Evidence (PMID 16081529; in vitro): A cell-free membrane-fusion system demonstrates that engagement of receptor followed by proteolysis is required for SARS-CoV membrane fusion and indicates that cathepsin L is sufficient to activate membrane fusion by SARS-CoV S. These results suggest that SARS-CoV infection results from a unique, three-step process: receptor binding and induced conformational changes in S glycoprotein followed by cathepsin L proteolysis within endosomes. The requirement for cathepsin L proteolysis identifies a previously uncharacterized class of inhibitor for SARS-CoV infection.
42. CTSL up-regulates the activity of S (Spike glycoprotein, Severe acute respiratory syndrome coronavirus 2) [extracellular] by cleavage.
  Evidence (PMID 32142651; Homo sapiens, CACO-2 cell): SARS-2-S can use both CatB/L as well as TMPRSS2 for priming in these cell lines.
43. CTSB (Cathepsin B) up-regulates the activity of S (Spike glycoprotein, Severe acute respiratory syndrome coronavirus 2) [extracellular] by cleavage.
  Evidence (PMID 32142651; Homo sapiens, CACO-2 cell): SARS-2-S can use both CatB/L as well as TMPRSS2 for priming in these cell lines.
44. FLNA (Filamin-A) up-regulates the activity of MAP2K4 by binding.
  Evidence (PMID 20156194; Homo sapiens): We used Filamin-A-deficient cells to show that Filamin A enhances MKK7 activation and is important for synergistic stress-induced JNK activation in vivo. Thus Filamin A is a novel member of the group of scaffold proteins whose function is to link two MAPKKs together and promote JNK activation. The present study provides evidence that Filamin A is one of the 'binder' molecules presumed to directly and closely connect MKK4 and MKK7 so that they can mediate this tyrosine/threonine phosphorylation. We showed that Filamin A (as well as Filamin B and C) associate with MKK7 and MKK4, but not with JNK1 itself
45. FLNA up-regulates the activity of MAP2K7 by binding.
  Evidence (PMID 20156194; Homo sapiens): We used Filamin-A-deficient cells to show that Filamin A enhances MKK7 activation and is important for synergistic stress-induced JNK activation in vivo. Thus Filamin A is a novel member of the group of scaffold proteins whose function is to link two MAPKKs together and promote JNK activation. The present study provides evidence that Filamin A is one of the 'binder' molecules presumed to directly and closely connect MKK4 and MKK7 so that they can mediate this tyrosine/threonine phosphorylation. We showed that Filamin A (as well as Filamin B and C) associate with MKK7 and MKK4, but not with JNK1 itself
46. IRF3 (Interferon regulatory factor 3) [nuclear factor] increases the expression of Interferon-type-I (protein family) [extracellular] by transcriptional regulation (indirect).
  Evidence (PMID 20610653; Mus musculus): Type 1 IFNs are induced in a cell type-specific manner through Toll-like receptor and RIG-I-like receptor pathways, both of which activate interferon regulatory factors (IRFs) and nuclear factor _B (NF-_B) transcription factors.
47. IRF3 [nuclear factor] up-regulates Immune_response (phenotype) (indirect).
  Evidence (PMID 12692549; Homo sapiens): The transcription factors interferon regulatory factor 3 (IRF3) and NF-B are required for the expression of many genes involved in the innate immune response.
48. AGTR1 (Type-1 angiotensin II receptor) [receptor] up-regulates Inflammation (phenotype) (indirect).
  Evidence (PMID 32201502; Homo sapiens): Ang II binding to AT1 receptors has been implicated in inflammatory responses. Activation of this Ang II–AT1 receptor-dependent pathway is widely accepted to lead to organ damage and fibrosis.
49. AGTR1 [receptor] up-regulates Fibrosis (phenotype) (indirect).
  Evidence (PMID 32201502; Homo sapiens): Ang II binding to AT1 receptors has been implicated in inflammatory responses. Activation of this Ang II–AT1 receptor-dependent pathway is widely accepted to lead to organ damage and fibrosis.
50. AP-2/clathrin vescicle (complex: 1-phosphatidyl-1D-myo-inositol 4,5-bisphosphate, CLTA, CLTB, CLTCL1, CLTC, AP-2 complex) [receptor] up-regulates Receptor_mediated_ endocytosis (phenotype) (indirect).
  Evidence (PMID 17522231): These results suggest that when SARS-CoV binds ACE2 it is internalized and penetrates early endosomes in a clathrin-dependent manner  The clathrin-dependent endocytosis is initiated by the binding of adaptor protein 2 (AP2) complexes to the cytoplasmic tail of the cell-surface receptors, which recruits clathrins
51. MAP2K7 (Dual specificity mitogen-activated protein kinase kinase 7) up-regulates MAPK8 by phosphorylation at Tyr185 (TSFMMTPyVVTRYYR), Thr183 (AGTSFMMtPYVVTRY).
  Evidence (PMID 9312068; Homo sapiens): Jnk is activated by jnk-activating kinase 1 (jnkk1), a dual specificity protein kinase that phosphorylates jnk on threonine 183 and tyrosine 185 residues.
52. MAP2K4 (Dual specificity mitogen-activated protein kinase kinase 4) up-regulates the activity of MAPK8 by phosphorylation at Thr183 (AGTSFMMtPYVVTRY), Tyr185 (TSFMMTPyVVTRYYR).
  Evidence (PMID 9724739; Homo sapiens, HEK-293 cell): MKK4/7, in turn, phosphorylates JNK on residues 183 and 185 (17 –20). Activated JNK phosphorylates its substrates, c-Jun, ATF2, ELK1, and p53
53. MAPK8 (Mitogen-activated protein kinase 8) up-regulates IRF3 [nuclear factor] by phosphorylation at Ser173 (PCPQPLRsPSLDNPT).
  Evidence (PMID 19153595; Homo sapiens): In this study, we show that another kinase, c-jun-nh(2)-terminal kinase (jnk), phosphorylates irf3 on its n-terminal serine 173 residuejnk1 can synergize the action of irf3(5d), but not the s173a-irf3(5d) mutant

Genes: 3b, 6, 8a, 8b, ACE2, AGT, AGTR1, AP2A2, AP2B1, AP2M1, AP2S1, CLTA, CLTB, CLTC, CLTCL1, CTSB, CTSL, FLNA, FURIN, IFITM1, IFITM2, IFITM3, IFITM5, IFNA1, IFNA10, IFNA14, IFNA16, IFNA17, IFNA2, IFNA21, IFNA4, IFNA5, IFNA6, IFNA7, IFNA8, IFNB1, IFNK, IFNW1, IRF3, MAP2K4, MAP2K7, MAPK8, MAS1, N, NRP1, PI4KB, PRKACA, S, SACM1L, TMPRSS2, TMPRSS4, rep

Pathway: SARS-CoV ATTACHMENT AND ENTRY
SIGNOR pathway: SIGNOR-SCAAE

SARS-CoV2 engages angiotensin-converting enzyme 2 (ACE2) as a receptor for viral attachment to the target cell surface. Entry requires priming of the S protein by the cellular serine protease TMPRSS2 and the endosomal cysteine proteases cathepsin B and L (CatB/L), which cleave S protein at the S1/S2 sites, allowing specific interaction between S1 and ACE2 receptor. When SARS-CoV2 binds ACE2, it is internalized by clathrin-dependent endocytosis or by direct membrane fusion of viral and cellular membranes. Binding of the Spike protein to ACE2 suppresses the expression of the receptor by increasing internalization and shedding from the cell surface. The decreased expression of ACE2 and the consequent reduction of Ang1–7 leads to the downregulation of the Ang1–7-receptor Mas1. Mas1 modulates the inflammatory response and activates a signalling cascade regulating the IRF3-mediated stimulation of the immune response.